Drug-pathway-target-disease network of ATBC in ovarian damage (A) and infertility (B)
Integrated multi-omics analysis identifies TLR4-mediated mechanisms in ATBC-induced ovarian dysfunction and female infertility: A network toxicology, transcriptomic, and Mendelian randomization study. Jinfa Huang, et al. J Ovarian Res. 2025;18(NA). PMC12131388, F6

Drug-pathway-target-disease network of ATBC in ovarian damage (A) and infertility (B). The blue hexagon represents ATBC. The green diamond represents pathways affected by ATBC in both ovarian damage and infertility. The red circles represent targets impacted by ATBC. The orange circles represent the diseases

Text mining of the figure suggests these Homo sapiens genes: TNF, MMP2, TLR4, ATM, SRC, NFKB1, ESR1, MAPK14, BCL2, NFE2L2, CASP3, IL2, PPARG, KRAS, BCL2L1, PTGS2, STAT1, HSP90AA1, CTSB, IGF1R, MCL1, HDAC1
